# Clocortolone pivalate (USP)
KEGG drug D02287
Also called: Cloderm (TN)

## Properties
Formula: C27H36ClFO5
Exact mass: 494.2235
Mol weight: 495.02

## Efficacy
Anti-inflammatory, Glucocorticoid receptor agonist

## Targets
NR3C1 (GR)

## Pathways of the targets
Neuroactive ligand-receptor interaction (hsa04080)

## Class
Anti-inflammatory
DG01955  Corticosteroid
DG02068  Glucocorticoid

## Classification
Anatomical Therapeutic Chemical (ATC) classification > D DERMATOLOGICALS > D07 CORTICOSTEROIDS, DERMATOLOGICAL PREPARATIONS > D07A CORTICOSTEROIDS, PLAIN > D07AB Corticosteroids, moderately potent (group II) > D07AB21 Clocortolone
USP drug classification > Dermatological Agents > Dermatitis and Pruitus Agents > Glucocorticoids, Low Potency > Clocortolone
Drug groups > Anti-inflammatory > DG01955  Corticosteroid > DG02068  Glucocorticoid > DG00416  Clocortolone
Drug classes > Anti-inflammatory > DG01955  Corticosteroid
Target-based classification of drugs > Nuclear receptors > Estrogen like receptors > 3-Ketosteroid receptor > NR3C1 (GR)

## Comment
Prednisolone derivative
ATC code: D07AB21
Chemical structure group: DG00416
Product (DG00416): D02287<US>

## Cross-references
CAS: 34097-16-0
PubChem: 7849346
ChEBI: 59583
LigandBox: D02287
NIKKAJI: J28.616H
